LPS lipid A biosynthesis in Brucella abortus (strain 2308)

Class: Bacterial outer membrane biogenesis

Member: Bifunctional protein GlmU, gene glmU (BAB2_0657), UniProt Q2YKK2, EC 2.7.7.23, 2.3.1.157
  alpha-D-glucosamine 1-phosphate + acetyl-CoA = N-acetyl-alpha-D-glucosamine 1-phosphate + CoA + H(+) [RHEA:13725]
  N-acetyl-alpha-D-glucosamine 1-phosphate + UTP + H(+) = UDP-N-acetyl-alpha-D-glucosamine + diphosphate [RHEA:13509]
  Cofactors: Mg(2+)
  Location: Cytoplasm
  Function: Catalyzes the last two sequential reactions in the de novo biosynthetic pathway for UDP-N-acetylglucosamine (UDP-GlcNAc). The C-terminal domain catalyzes the transfer of acetyl group from acetyl coenzyme A to glucosamine-1-phosphate (GlcN-1-P) to produce N-acetylglucosamine-1-phosphate (GlcNAc-1-P), which is converted into UDP-GlcNAc by the transfer of uridine 5-monophosphate (from uridine 5-triphosphate), a reaction catalyzed by the N-terminal domain.
  Evidence for the pathway: by sequence model
Member: UDP-3-O-acylglucosamine N-acyltransferase, gene lpxD (BAB1_1175), UniProt Q2YRQ3, EC 2.3.1.191
  a UDP-3-O-[(3R)-3-hydroxyacyl]-alpha-D-glucosamine + a (3R)-hydroxyacyl-[ACP] = a UDP-2-N,3-O-bis[(3R)-3-hydroxyacyl]-alpha-D-glucosamine + holo-[ACP] + H(+) [RHEA:53836]
  Function: Catalyzes the N-acylation of UDP-3-O-acylglucosamine using 3-hydroxyacyl-ACP as the acyl donor. Is involved in the biosynthesis of lipid A, a phosphorylated glycolipid that anchors the lipopolysaccharide to the outer membrane of the cell.
  Evidence for the pathway: by sequence model
